mRNA Processing
Organism: Bos taurus. WikiPathways WP1023.
This pathway was inferred from Homo sapiens pathway WP411 (r95128)] with a 89.0% conversion rate.
Classified as: spliceosome pathway; transcription pathway

This process describes the conversion of precursor messenger RNA into mature messenger RNA (mRNA). 
The pre-mRNA molecule undergoes three main modifications. These modifications are 5' capping, 3' polyadenylation, and RNA splicing, which occur in the cell nucleus before the RNA is translated.

5' Capping: Capping of the pre-mRNA involves the addition of 7-methylguanosine (m7G) to the 5' end. The cap protects the 5' end of the primary RNA transcript from attack by ribonucleases that have specificity to the 3'5' phosphodiester bonds.

3' Processing: The pre-mRNA processing at the 3' end of the RNA molecule involves cleavage of its 3' end and then the addition of about 200 adenine residues to form a poly(A) tail. As the poly(A) tails is synthesised, it binds multiple copies of poly(A) binding protein, which protects the 3'end from ribonuclease digestion.

Splicing: RNA splicing is the process by which introns, regions of RNA that do not code for protein, are removed from the pre-mRNA and the remaining exons connected to re-form a single continuous molecule. 

Description adapted from Wikipedia.

Pathway adapted from Reactome.

Interactions:
- 3' -> 3'; 5'
- 3'; 5' -> 5'
- iPo; Primary RNA transcript; 3'; Rngtt (capping enzyme); Rnmt (methyltransferase); 5'; 5'; 3'; 5'; Polr2a -> 5' G cap; pre-mRNA; hnRNPs; 3'
- 5' G cap; pre-mRNA; hnRNPs; 3' -> U2 snRNP
- (PRPF4, U4 snRNA, SNU13) is linked to snRNP Sm core complex
- (Rnu6 RNA, SNU13, PRPF4, LSM2) is linked to snRNP Sm core complex
- (PRPF6, SNRNP40, U5 snRNA, TXNL4A) is linked to snRNP Sm core complex
- (SNU13, LSM2, PRPF8, EFTUD2) is linked to snRNP Sm core complex
- SR-binding sites -> Regulation of Alternative Splicing
- Kinases Phosphorylating RS domains? -> SR-kinases
- CA -> CA

Also drawn, without a connecting line: (U2AF1, U2AF2); (SF3A2, SF3A1, SF3A3); (SF3B5, SF3B3, SF3B2, SF3B4, SF3B1); (SFRS9 (SRSF9), SRSF1, SRSF6, SRSF3, SRSF2, SFRS5 (SRSF5), SRSF7); (SNRPA1, SNRPB2); (RNGTT, SUPT5H, POLR2A, RNMT); (SNRPD3, SNRPD1, SNRPD2, SNRPF, SNRPE, SNRPG, SNRPB); (CSTF3, CSTF2, CSTF2T, CSTF1); (HNRPM, HNRNPA1, HNRNPA2B1, HNRNPR, HNRPH2 (HNRNPH2), HNRNPU, HNRPA3P1, HNRPK, HNRPD (HNRNPD), HNRNPAB, HNRPC (HNRNPC), HNRNPL, RBMX, HNRNPH1); (NCBP2, NCBP1); (CPSF3, CPSF4, CPSF2, CPSF1); (U1 snRNA, SNRNP70, SNRPA); NUDT21; PABPN1; CLP1; PAPOLA; DHX9; FUS; RBM5; METTL3; YBX1; CD2BP2; SUGP1; SMC1A; U2; SRSF4; CDC40; ATP; DNAJC8; DHX38; PRPF8; PHF5A; PTBP1; CLK1; DDX1; DICER1; CLK2; DDX20; CLK3; DHX8; PRPF18; CLK4; DHX15; CELF1; PRPF4B (PRP4K); DHX16; RBM39; SRPK1; NONO; SRPK2; XRN2; CELF4; PSKH1; SPOP; CELF2; PRPF3; PTBP2; PRPF40A; PPM1G; RBM17; HRMT1L2 (PRMT1); LSM7; SFSWAP; PRMT2; SNRPN; TRA2B; PCBP2; NXF1; SFRS12 (SREK1); SFPQ; SUGP2; CLASRP; TMED10; RNPS1 (LOC508834); FUSIP1; SRRM1; SRP54

Genes and proteins (124): PRPF4, SNRPA1, RBM17, SNRPD3, NCBP2, DNAJC8, RNGTT, SNRPD1, SF3A2, SNRPD2, XRN2, DHX16, HNRPM, HNRNPA1, CELF2, SPOP, HNRNPA2B1, PHF5A, SF3B5, HNRNPR, PRPF6, YBX1, SRSF9, SUGP1, SNU13, SF3B3, PRPF40A, PSKH1, SNRPB2, HNRNPH2, SNRNP40, HNRNPU, PCBP2, LSM7, DDX1, SRPK1, U2AF1, TRA2B, SRPK2, SUPT5H, SRP54, PRP4K, CELF1, SRSF1, CLP1, SNRPF, METTL3, SRSF6, NXF1, SF3B2, SFPQ, RBM5, PRPF3, CSTF3, PAPOLA, HNRNPD, CPSF3, HNRNPAB, CLASRP, POLR2A, DICER1, PABPN1, U2, PRMT1, CPSF4, SFSWAP, SRSF3, SF3A1, CD2BP2, LSM2, TMED10, CPSF2, CPSF1, SRSF2, PPM1G, NUDT21, SF3B4, CSTF2, DHX38, HNRNPC, SREK1, SRSF4, CLK2, PRPF8, SF3A3, SNRPN, CLK4, SF3B1, PRMT2, DDX20, NONO, CELF4, SRSF5, PRPF18, CSTF2T, PTBP1, CSTF1, HNRNPL, U2AF2, SRSF7, DHX9, SUGP2, SRRM1, RNMT, SNRPE, CDC40, SNRPG, RBMX, SNRPB, SMC1A, SNRNP70, TXNL4A, NCBP1, DHX8, CLK1, CLK3, PTBP2, EFTUD2, RBM39, SNRPA, HNRNPH1, FUS, LOC508834, DHX15

Metabolites: GMP, ATP

Diagram labels: Note: New participating members shown at each step; right click on blue text for detailed information; (1); mRNA Capping; (2); Processing of Intron-Containing Pre-mRNA; (3); mRNA 3'-end processing; CPSF; CstF; (2c); mRNA splicing (major pathway); CF I; Poly(A)-binding protein II; Formation of the Spliceosomal E complex; CF II; U1 snRNP; Poly(A) polymerase alpha; (2a); Internal methylation of mRNA; U2AF; RNA helicase A; Cap Binding; Serine/Argenine Rich Proteins(SR); Additional Factors; mRNA polyadenylation; Cleavage of mRNA at the 3'-end; Methylation of mRNA; snRNP Sm core complex; Cleavage at the 3'-Splice-Site and Exon Ligation; Poly(A)pb II; Poly(A) pol; (2b); Formation of pre-mRNPs; degraded; heterogeneous nuclear ribonucleoproteins; exon 1; exon 2; AAAAAAA; Spt5; Formation of the Spliceosomal A complex; YYYY; U2 snRNP; SR-proteins; U2 snRNPs; splicing factor SF3B; CFI; splicing factor SF3A; RNA helicase; SF3b14b; Accessory Proteins; SR protein kinases; splicesome associated helicases; RNAi pathway; Formation of the Spliceosomal B complex; U4:U5:U6 tri-snRNP complex; Lariat Formation and 5'-Splice Site Cleavage; Misc.; U4 snRNP; U6 snRNP; U5 snRNP; mRNA splice site selection; SR protein phosphatases; Formation of the active Spliceosomal C complex; hnRNP regulators; Additional SR proteins; U4/U6; SR-binding sites; Putative Alternative Splicing Regulators; SR-phosphatases; intron; Formation of the Spliceosomal C complex; SR-repressor proteins
Notes on components:
- U4 snRNA: GenBank sequence: M10328, M18004
- Rnu6 RNA: GenBank sequence: M10329
- SFRS9 (SRSF9): PMID: 12738786, PMID: 12024014 (associated with hnRNP A1 splicing)
- SUGP1: inferred from: SURP 2, G patch protein, UniProt:O60378
- PSKH1: PMID: 12466556
- SRPK1: PMID: 12773558
- SRPK2: PMID: 12773558
- SRP54: PMID: 14729963
- SRSF1: Antagonist splicing factor
- U5 snRNA: GenBank sequence: AB021173
- U1 snRNA: GenBank sequence: J00645
- FUSIP1: FUSI MOUSE PMID: 11684676
- U2: GenBank sequence: K00027
- PPM1G: PMID: 12773558
- SFRS12 (SREK1): PMID: 14559993. SRrp86 is a unique member of the SR protein superfamily containing one RNA recognition motif and two serine-arginine (SR)-rich domains separated by an unusual glutamic acid-lysine (EK)-rich region. Previously, we showed that SRrp86 could regulate alternative splicing by both positively and negatively modulating the activity of other SR proteins and that the unique EK domain could inhibit both constitutive and alternative splicing. These functions were most consistent with the model in which SRrp86 functions by interacting with and thereby modulating the activity of target proteins. To identify the specific proteins that interact with SRrp86, we used a yeast two-hybrid library screen and immunoprecipitation coupled to mass spectrometry. We show that SRrp86 interacts with all of the core SR proteins, as well as a subset of other splicing regulatory proteins, including SAF-B, hnRNP G, YB-1, and p72. In contrast to previous results that showed activation of SRp20 by SRrp86, we now show that SAF-B, hnRNP G, and 9G8 all antagonize the activity of SRrp86. Overall, we conclude that not only does SRrp86 regulate SR protein activity but that it is, in turn, regulated by other splicing factors to control alternative splice site selection.
- CLK1: PMID: 15010457: Inhibitor John C. Bell, PhD Professor, Depts. of Medicine and Biochemistry, Microbiology & Immunology University of Ottawa Career Scientist, Ottawa Regional Cancer Centre Associate Scientist, The Ottawa Hospital Research Institute Telephone: 613-737-7700 ext 6893 Fax: 613-247-3524 Email: [e-mail address] The control of pre-mRNA splicing by the Clk kinase family We are studying a family of kinases which we believe provide an interface between intracellular signaling networks and the post-transcriptional mechanism of mRNA splicing. We are performing a structure:function analysis of the three Clk family members to identify domains in the three proteins which are involved in regulating splicing. Using homologous recombination we are generating null strains of mice which are lacking one, two or all three Clk genes. The Clk kinases all possess dual specificity kinase activity and yeast expression systems are being used to produce large amounts of the kinase to perform a detailed analysis of the sites of serine, threonine and tyrosine autophosphorylation within the kinase.
- RNPS1 (LOC508834): PMID: 14729963
References:
- Carmody SR et al. (2009) mRNA nuclear export at a glance. J Cell Sci. PMID 19494120